Automatic matches of the figure's words to Homo sapiens gene names (unchecked): SAMD9L, APP, LRP1, BAX

Caption: The 808 nm laser therapy enhances mitochondrial function and alleviates BBB damage by activating the AMPK signaling pathway, thereby promoting Aβ clearance
Paper: Photobiomodulation mitigates blood–brain barrier disruption in APP/PS1 mouse model of Alzheimer’s disease by activating the AMPK pathway. Chunyan Ma, et al. Alzheimers Res Ther. 2025;17(NA). PMC12183848, F10
Pathway figure: Photobiomodulation mitigates blood–brain barrier disruption in APP/PS1 mouse model of Alzheimer’s disease by activating the AMPK pathway
